Curated chemical-gene interactions, Comparative Toxicogenomics Database
Organism: Rattus norvegicus

The compound results in decreased activity of protein:
- Mme (PMID 10669576)

Effects on cell and tissue processes:
- the compound inhibits the reaction [EDN1 protein results in increased positive regulation of systemic arterial blood pressure], in Cardiovascular System (PMID 10669576)

Compound: CGS 34043 (MeSH C404931)
